hmgcs1, 3-hydroxy-3-methylglutaryl-CoA synthase 1 (soluble) (Danio rerio)
============================================================

Lipid-related gene in the LIPID MAPS Proteome Database (LMP011702). Gene ID 394060. UniProt Q7ZWE2.

Synonyms: zgc:56481
GO function: hydroxymethylglutaryl-CoA synthase activity (IEA)
GO process: isoprenoid biosynthetic process (IEA)
Domains: Hydroxymethylglutaryl-CoA synthase, eukaryotic; Hydroxymethylglutaryl-coenzyme A synthase C-terminal domain; Hydroxymethylglutaryl-coenzyme A synthase, N-terminal; Hydroxymethylglutaryl-coenzyme A synthase, active site; Thiolase-like; Thiolase-like, subgroup